# Mig-14-like protein (PA5003)

Organism: Pseudomonas aeruginosa PAO1
Location: Cytoplasmic
General function: regulation of single-species biofilm formation, lipopolysaccharide biosynthetic process, response to peptide